Organism: Homo sapiens

Regulation collected from pathway and interaction resources:
1. GSK3B (Glycogen synthase kinase-3 beta) activates [this gene product] [HPRD, HPRD-phos, InnateDB, IntAct, Lit-BM-17, SIGNOR, SPIKE, iPTMnet; PMID 17139249]
2. AR (Androgen receptor) regulates transcription of [this gene product] [HTRIdb; PMID 20610535]
3. Phosphorylation at Ser585 by GSK3B [HPRD, KEA, SIGNOR; PMID 17139249]
4. Phosphorylation at Thr597 by GSK3B [HPRD, KEA, SIGNOR; PMID 17139249]
5. Binding partners, no direction known: DCTN1 [HPRD, InnateDB, SPIKE; PMID 17139249]; DCTN2 [HPRD, InnateDB; PMID 17139249]; DYNC1I1 [HPRD, InnateDB; PMID 17139249]; NIN [HPRD, SPIKE; PMID 17139249]; RAB6A [HINT, HPRD, Lit-BM-17; PMID 12401177, 12447383, 16473624]; STAT3 [InnateDB, Lit-BM-17; PMID 21988832]

Intercellular roles and location: adhesion, cell adhesion, intracellular, plasma membrane

Target: BICD1
Identifier: Q96G01
Protein name: Protein bicaudal D homolog 1